# Nsp1p/Nup82p complex
Organism: Saccharomyces cerevisiae S288C
Source: CYC2008 curated catalogue

Subunits:
1. NSP1
2. NUP82

Method: Affinity Capture-Western
References: PMID 7559750